Pathway: oxidative phosphorylation
Organism: Eremothecium gossypii (strain ATCC 10895 / CBS 109.51 / FGSC 9923 / NRRL Y-1056) (Yeast) (Ashbya gossypii)

Class: Energy metabolism

Member: Cytochrome c oxidase subunit 1, gene COX1 (AMI002W), UniProt P62514, EC 7.1.1.9
  4 Fe(II)-[cytochrome c] + O2 + 8 H(+)(in) => 4 Fe(III)-[cytochrome c] + 2 H2O + 4 H(+)(out) [RHEA:11436]
  Cofactors: heme, Cu cation
  Location: Mitochondrion inner membrane; Multi-pass membrane protein
  Evidence for the pathway: by similarity
Member: Cytochrome c oxidase subunit 9, mitochondrial, gene COX9 (AER063W), UniProt Q757F0
  Location: Mitochondrion inner membrane; Single-pass membrane protein
  Function: Component of the cytochrome c oxidase, the last enzyme in the mitochondrial electron transport chain which drives oxidative phosphorylation. The respiratory chain contains 3 multisubunit complexes succinate dehydrogenase (complex II, CII), ubiquinol-cytochrome c oxidoreductase (cytochrome b-c1 complex, complex III, CIII) and cytochrome c oxidase (complex IV, CIV), that cooperate to transfer electrons derived from NADH and succinate to molecular oxygen, creating an electrochemical gradient over the inner membrane that drives transmembrane transport and the ATP synthase. Cytochrome c oxidase is the component of the respiratory chain that catalyzes the reduction of oxygen to water. Electrons originating from reduced cytochrome c in the intermembrane space (IMS) are transferred via the dinuclear copper A center (CU(A)) of subunit 2 and heme A of subunit 1 to the active site in subunit 1, a binuclear center (BNC) formed by heme A3 and copper B (CU(B)). The BNC reduces molecular oxygen to 2 water molecules using 4 electrons from cytochrome c in the IMS and 4 protons from the mitochondrial matrix.
  Evidence for the pathway: by similarity
